Sulfation
Organism: Homo sapiens
Source: UniProt keyword, keyword

Members (60):
- 2, ACKR1, AFP, ANPEP, APP, C3AR1, C4A, C4B, C5AR1, CCK, CCR2, CCR5, CFH, CHGA, CHGB, COL5A1, CXCR3, CXCR4, DPT, F5, F8, F9, FGG, FMOD, FN1, FSHR, GAST, GP1BA, GPIHBP1, HLA-A, HTN1, IBSP, LHCGR, LOX, LUM, MFAP2, MGAM, MGAM2, NID1, OMD, OPTC, PAM, PCSK9, PODXL2, PRSS1, PRSS2, PRSS3, ROR2, SCG2, SCG5
- SELPLG, SERPIND1, SERPINF2, SI, STATH, TG, TSHR, TTR, UCMA, VTN